# Macrocephaly, acquired, with impaired intellectual development
KEGG disease H02652
Category: Congenital malformation

Macrocephaly, acquired, with impaired intellectual development (MACID) is a novel syndrome characterized by intellectual disability with macrocephaly, motor delay, hypotonia, behavioral abnormalities, and variable structural brain anomalies. Recently, haploinsufficiency of NFIB has been shown to cause this disease. NFIB is a NFI family member that play an important role in development of multiple organ systems including the brain.

## Genes
NFIB (nuclear factor I B)

## Classification
Human diseases in ICD-11 classification > 20 Developmental anomalies > Multiple developmental anomalies or syndromes > LD20  Syndromes with central nervous system anomalies as a major feature

## Cross-references
ICD-11: LD20.Y
OMIM: 618286

## References
Schanze I et al. NFIB Haploinsufficiency Is Associated with Intellectual Disability and Macrocephaly. Am J Hum Genet 103:752-768 (2018) doi:10.1016/j.ajhg.2018.10.006
Marinella G et al. Further characterization of NFIB-associated phenotypes: Report of two new individuals. Am J Med Genet A 191:540-545 (2023) doi:10.1002/ajmg.a.63018
